Organism: Salmonella schwarzengrund (strain CVM19633)

Sub-pathway: L-isoleucine from 2-oxobutanoate
Step 2 of 4: Ketol-acid reductoisomerase (NADP(+)), gene ilvC (SeSA_A4119), UniProt B4TNS6, EC 1.1.1.86
  (2R)-2,3-dihydroxy-3-methylbutanoate + NADP(+) = (2S)-2-acetolactate + NADPH + H(+) [RHEA:22068]
  (2R,3R)-2,3-dihydroxy-3-methylpentanoate + NADP(+) = (S)-2-ethyl-2-hydroxy-3-oxobutanoate + NADPH + H(+) [RHEA:13493]
  Cofactors: Mg(2+)
  Function: Involved in the biosynthesis of branched-chain amino acids (BCAA). Catalyzes an alkyl-migration followed by a ketol-acid reduction of (S)-2-acetolactate (S2AL) to yield (R)-2,3-dihydroxy-isovalerate. In the isomerase reaction, S2AL is rearranged via a Mg-dependent methyl migration to produce 3-hydroxy-3-methyl-2-ketobutyrate (HMKB). In the reductase reaction, this 2-ketoacid undergoes a metal-dependent reduction by NADPH to yield (R)-2,3-dihydroxy-isovalerate.
  Evidence for the pathway: by sequence model
Step 3 of 4: Dihydroxy-acid dehydratase, gene ilvD (SeSA_A4114), UniProt B4TNS1, EC 4.2.1.9
  (2R)-2,3-dihydroxy-3-methylbutanoate => 3-methyl-2-oxobutanoate + H2O [RHEA:24809]
  (2R,3R)-2,3-dihydroxy-3-methylpentanoate => (S)-3-methyl-2-oxopentanoate + H2O [RHEA:27694]
  Cofactors: [2Fe-2S] cluster, Mg(2+)
  Evidence for the pathway: by sequence model

Pathway: L-isoleucine biosynthesis (amino-acid biosynthesis) in Salmonella schwarzengrund (strain CVM19633).
